Organism: multiple species (generic pathway)

Steps (the source gives no order; links and order are inferred where one step's product is used by another):

Step 1: State transition
Inputs: L-aspartate + ATP
Outputs: aspartyl-phosphate + ADP
Catalyst: Aspartokinase
Where:
  Aspartokinase: family of Aquifex aeolicus VF5 lysC; Arabidopsis thaliana AK1, AKHSDH1, AK2, AT5G21060; Bacillus subtilis subsp. subtilis str. 168 yclM, lysC, dapG; Bacteroides thetaiotaomicron VPI-5482 BT_1901, BT_2403, BT_1375; Chlamydia trachomatis D/UW-3/CX lysC; Deinococcus radiodurans R1 = ATCC 13939 = DSM 20539 DR_1365; Escherichia coli K-12 lysC; Gloeobacter violaceus PCC 7421 gll1774; Leptospira interrogans serovar Lai str. 56601 lysC; Methanosarcina acetivorans C2A MA_0131; Neurospora crassa OR74A NCU04118, NCU03935; Oryza sativa Japonica Group Os09g0294000; Rhodopirellula baltica SH 1 ask; Saccharomyces cerevisiae S288C HOM3, HOM6; Schizosaccharomyces pombe 972h- hom3, hom6; Streptomyces coelicolor A3(2) ask; Thermotoga maritima MSB8 TM_0547, TM_1518
Leads to: step 2

Step 2: State transition
Inputs: NADPH + aspartyl-phosphate
Outputs: NADP + aspartate semialdehyde
Catalyst: Aspartate semialdehyde dehydrogenase
Where:
  Aspartate semialdehyde dehydrogenase: family of Aquifex aeolicus VF5 asd; Arabidopsis thaliana At1g14820, At1g01630; Bacillus subtilis subsp. subtilis str. 168 asd; Bacteroides thetaiotaomicron VPI-5482 asd; Deinococcus radiodurans R1 = ATCC 13939 = DSM 20539 asd; Escherichia coli K-12 usg; Gloeobacter violaceus PCC 7421 glr1017; Methanosarcina acetivorans C2A asd; Oryza sativa Japonica Group Os01g0926800; Rhodopirellula baltica SH 1 asd; Streptomyces coelicolor A3(2) asd; Thermotoga maritima MSB8 TM_1523
Leads to: step 3

Step 3: State transition
Inputs: aspartate semialdehyde + pyruvate
Outputs: 2 H2O + 2,3-dihydrodipicolinate
Catalyst: Dihydrodipicolinate synthase
Where:
  Dihydrodipicolinate synthase: family of Aquifex aeolicus VF5 dapA; Bacillus subtilis subsp. subtilis str. 168 dapA; Bradyrhizobium diazoefficiens USDA 110 dapA; Chlamydia trachomatis D/UW-3/CX dapA; Escherichia coli K-12 yagE, yjhH; Halobacterium salinarum NRC-1 dapAL; Methanocaldococcus jannaschii DSM 2661 dapA; Methanosarcina acetivorans C2A dapA; Mycobacterium tuberculosis H37Rv dapA; Pseudomonas aeruginosa PAO1 PA0223, dapA, PA1254, PA4188; Pyrobaculum aerophilum str. IM2 dapAL; Saccharolobus solfataricus P2 dapA-1, dapA-2, dapA-3; Streptomyces coelicolor A3(2) dapA1, SCO1889, dapA2, SCO6292; Synechocystis sp. PCC 6803 substr. Kazusa dapA; Thermotoga maritima MSB8 dapA
Leads to: step 4

Step 4: State transition
Inputs: NADPH + 2,3-dihydrodipicolinate
Outputs: tetrahydrodipicolinate + NADP
Catalyst: Dihydrodipicolinate reductase
Where:
  Dihydrodipicolinate reductase: family of Aquifex aeolicus VF5 dapB; Arabidopsis thaliana DAPB1, DAPB2, DAPB3; Bacillus subtilis subsp. subtilis str. 168 dapB; Bacteroides thetaiotaomicron VPI-5482 BT_3320; Chlamydia trachomatis D/UW-3/CX dapB; Escherichia coli K-12 dapB; Gloeobacter violaceus PCC 7421 dapB; Leptospira interrogans serovar Lai str. 56601 dapB; Methanosarcina acetivorans C2A dapB; Rhodopirellula baltica SH 1 dapB; Streptomyces coelicolor A3(2) dapB; Thermotoga maritima MSB8 dapB
Leads to: step 5

Step 5: State transition
Inputs: tetrahydrodipicolinate + succinyl-CoA
Outputs: H2O + N-succinly-2-amino-6-oxopimelate + CoA
Catalyst: Tetrahydropyridine-2,6-dicarboxylate-N-succinyltransferase
Leads to: step 6

Step 6: State transition
Inputs: glutamate + N-succinly-2-amino-6-oxopimelate
Outputs: ketoglutarate + N-succinyl-diaminopimelate
Catalyst: N-succinyldiaminopimelate aminotransferase
Where:
  N-succinyldiaminopimelate aminotransferase: family of Aquifex aeolicus VF5 argD; Arabidopsis thaliana WIN1; Bacillus subtilis subsp. subtilis str. 168 argD; Deinococcus radiodurans R1 = ATCC 13939 = DSM 20539 lysJ; Escherichia coli K-12 astC; Leptospira interrogans serovar Lai str. 56601 argD; Methanocaldococcus jannaschii DSM 2661 argD; Methanosarcina acetivorans C2A argD; Mycobacterium tuberculosis H37Rv argD; Neurospora crassa OR74A arg-8; Pseudomonas aeruginosa PAO1 aruC; Pyrobaculum aerophilum str. IM2 lysJ; Saccharolobus solfataricus P2 lysJ; Saccharomyces cerevisiae S288C ARG8; Schizosaccharomyces pombe 972h- arg1; Streptomyces coelicolor A3(2) argD; Synechocystis sp. PCC 6803 substr. Kazusa argD; Thermotoga maritima MSB8 argD
Leads to: step 7

Step 7: State transition
Inputs: N-succinyl-diaminopimelate + H2O
Outputs: LL-diaminopimelate + succinate
Catalyst: N-succinyl-diaminopimelate desuccinylase
Leads to: step 8

Step 8: State transition
Inputs: LL-diaminopimelate
Outputs: meso-diaminopimelate
Catalyst: Diaminopimelate epimerase
Where:
  Diaminopimelate epimerase: family of Bacteroides thetaiotaomicron VPI-5482 dapF; Dictyoglomus turgidum DSM 6724 dapF; Oryza sativa Japonica Group DAPF
Leads to: step 9

Step 9: State transition
Inputs: meso-diaminopimelate
Outputs: L-lysine + CO2
Catalyst: Diaminopimelate decarboxylase
Where:
  Diaminopimelate decarboxylase: family of Aquifex aeolicus VF5 lysA; Arabidopsis thaliana LYSA1, LYSA2; Bacillus subtilis subsp. subtilis str. 168 lysA; Deinococcus radiodurans R1 = ATCC 13939 = DSM 20539 lysA; Dictyostelium discoideum ddcB; Methanocaldococcus jannaschii DSM 2661 lysA; Methanosarcina acetivorans C2A lysA; Mycobacterium tuberculosis H37Rv lysA; Pseudomonas aeruginosa PAO1 lysA; Streptomyces coelicolor A3(2) lysA, SCO0315; Synechocystis sp. PCC 6803 substr. Kazusa lysA; Thermotoga maritima MSB8 lysA

These steps make up the pathway: Lysine biosynthesis
PANTHER Pathway P02751

Bacterial biosynthesis of the amino acid lysine. Critical for protein biosynthesis and a component of the peptidoglycan layer of bacterial cell walls.
Website=www.biocyc.org/Ecoli
Reference: Voet and Voet Biochemistry